Simplified illustration showing key pathways involved in disc degeneration
Proteoglycan Dysfunction: A Common Link Between Intervertebral Disc Degeneration and Skeletal Dysplasia. Kimheak Sao, et al. Neurospine. 2024 Mar;21(1). PMC10992626, F2

A simplified illustration showing key pathways involved in disc degeneration. Increased levels of proinflammatory cytokines tumor necrosis factor (TNF)-α, interleukin (IL)-1β, and IL-6 due to injury or aging could (1) induce degradation of lipoprotein receptor-related protein 1 (LRP1); (2) nuclear factor kappa B (NF-κB) mediated activation of p65 nuclear translocation, and subsequent promotion of SDC4-ADAMTS-5 proteolytic activity causing degrading of disc matrix; (3) activation of Janus tyrosine kinase 2/signal transducer and activator of the transcription 3 (JAK2/STAT3) signaling pathway elevating IL-6, matrix metalloproteinases (MMPs) levels, and senescent associated factors such as p21/p53; (4) increased expression of senescent cell antiapoptotic pathways (SCAPs) and senescence-associated secretory phenotype (SASP), preventing cells from secreting anabolic factors ultimately affecting tissue function. Several therapeutics such as Dasatinib and Quercetin (D+Q) senolytic drug, α-ketoglutaric acid, and Emodin in preclinical models are shown to delay or prevent degeneration by targeting SCAPs, JAK2/ STAT3 signaling axis, and LRP1 signaling pathway, respectively

Candidate Homo sapiens genes, from OCR of the figure and alias matching: TNF, LRP1, SDC4, ADAMTS5, ADAMTS4, JAK2, STAT3, ACAN
